Reaction: H2O2 + L-Noradrenaline <-> 2 H2O + Oxidized L-noradrenaline (SABIO-RK)

Armoracia rusticana: peroxidase (EC 1.11.1.7), PRXC1A (P00433). Source: Reactivity of horseradish peroxidase compound II toward substrates: kinetic evidence for a two-step mechanism (PMID 11052672).
  H2O2 + L-Noradrenaline => Oxidized L-noradrenaline + H2O; rate law Ping Pong; 25 °C; concentration(unknown compound) 1e-09 M, concentration(H2O2) 0.0002 M, concentration(L-Noradrenaline) 0 to 0.01 M, Km(L-Noradrenaline) 0.0081 ± 0.0007 M, Vmax 3.4e-07 ± 4e-08 M s^-1, kcat 172 ± 22 s^-1